DAOA (Homo sapiens): relations recorded in Comparative Toxicogenomics Database

DAOA is affected by aflatoxin B1 [PMID 27153756]; benzo[a]pyrene [PMID 27901495]; bisphenol A [PMID 31601247]; folic acid [PMID 21867686]; lead(0) [PMID 19921347].